MNXR131142: reaction in the MetaNetX namespace

Reaction: adenosine 3',5'-bisphosphate (MNXM1103458) + Unknown (MNXM1104963) = 3'-phosphoadenylyl sulfate (MNXM1104555) + GlcNAcbeta1-6ManOMe (MNXM167808)
Not balanced or not checked.
Compounds:
- adenosine 3',5'-bisphosphate (MNXM1103458; chebi:58343), C10H11N5O10P2, charge -4, SMILES NC1=NC=NC2=C1N=CN2[C@@H]1O[C@H](COP(=O)([O-])[O-])[C@@H](OP(=O)([O-])[O-])[C@H]1O
- Unknown (MNXM1104963; sabiorkM:7)
- 3'-phosphoadenylyl sulfate (MNXM1104555; chebi:58339), C10H11N5O13P2S, charge -4, SMILES NC1=NC=NC2=C1N=CN2[C@@H]1O[C@H](COP(=O)([O-])OS(=O)(=O)[O-])[C@@H](OP(=O)([O-])[O-])[C@H]1O
- GlcNAcbeta1-6ManOMe (MNXM167808; sabiorkM:27458)
EC numbers: 2.8.2

The same reaction in each source database:
- SABIO-RK 12188: 3'-Phosphoadenylyl sulfate + GlcNAcbeta1-6ManOMe = Unknown + Adenosine 3',5'-bisphosphate
